Pathway figure: Pyroptosis in inflammation-related respiratory disease
Paper: Pyroptosis in inflammation-related respiratory disease. Yuanyu Feng, et al. J Physiol Biochem. 2022;78(4):721-737. PMC9684248, F8
Automatic matches of the figure's words to Homo sapiens gene names (unchecked): AIM2, CTD, RACK1, TXNIP, NLRP3

Caption: Pyroptosis in TB. Pyroptosis can promote the host clearance of Mtb. When Mtb invades the host, it is phagocytosed by macrophages to form a phagosome, which activates inflammatory response and restricts the growth of Mtb. EST12, which is secreted by Mtb, triggers pyroptosis through activating the RACK1/NLRP3/caspase-1/GSDMD signaling pathway, which improves the clearance of intracellular Mtb. Additionally, Mtb produces PnkF to suppress the potassium efflux and generation of ROS. Sequentially, the NLRP3/caspase-1/GSDMD-dependent pyroptosis is inhibited, which leads to the Mtb escaping from host clearance. Furthermore, the phagosome of Mtb inhibits the activation of the AIM2 inflammasome which is an important molecule in the pyroptotic pathway by an unknown mechanism to evade the host elimination. Additionally, Mtb-induced pyroptosis can trigger the dissemination of bacteria. Phagocytosed Mtb causes ERS which leads to the upregulated TXNIP via activating the PERK/eIF2α/CHOP pathway. Increased TXNIP leads to the activation of NLRP3 inflammasome. Meanwhile, Mtb triggers the activation of the NLRP3 inflammasome by inducing plasma damage. The NLRP3/caspase-1/GSDMD-dependent pyroptosis then occurs and results in the growth and spread of Mtb. Note: TB, tuberculosis; Mtb, Mycobacterium tuberculosis; AIM2, absent in melanoma 2; RACK1, receptor for activated C kinase 1; GSDMD, gasdermin D; ERS, endoplasmic reticulum stress; PERK, protein kinase R-like endoplasmic reticulum kinase; TXNIP, thioredoxin interacting protein; eIF2α, eukaryotic translation-initiation factor 2α; CHOP, CCAAT-enhancer-binding protein homologous protein
